Enzyme: PKM
Organism: Homo sapiens
Modification: phosphorylation
Protein name: Pyruvate kinase PKM

Substrates and sites (the sources may list a subunit or partner of the modifying enzyme):
- AKT1S1: Ser202 [PhosphoSite, REACH, RLIMS-P, Sparser; PMID 26876154, 30283496]; Ser203 [PhosphoSite, REACH, RLIMS-P, Sparser; PMID 26876154]
- BUB3: Tyr207 [PhosphoSite, REACH, Sparser; PMID 24316223, 26376677, 28580187, 28588255, 29463470, 30376896, 33292198]
- H3C3: Thr12 [PhosphoSite]
- MARCKSL1: Ser93 [KEA; PMID 8132675]; Ser104 [KEA; PMID 8132675]
- MDM2: Ser166 [PhosphoSite]; Thr351 [PhosphoSite]
- MYL2: Tyr118 [PhosphoSite, REACH, RLIMS-P, Sparser; PMID 25412762, 30367676]
- RBBP8: Thr126 [PhosphoSite, SIGNOR, Sparser; PMID 30297868]
- SNAP23: Ser95 [PhosphoSite, REACH, RLIMS-P; PMID 28067230]
- SREBF1: Thr59 [PhosphoSite, Sparser; PMID 31401304]
- STAT3: Tyr705 [HPRD, PhosphoSite, REACH, RLIMS-P, SIGNOR, Sparser, phosphoELM; PMID 22306293, 22896695, 22901803, 23791887, 24115444, 24972138, 25661370, 26542452, 27080861, 28978186, 29127353, 29463470, 29468140, 31921178, 32121279, 32195169, 32545446, 32697823, 33013387, 33324209, 34858390]